# cysteamine:oxygen oxidoreductase
KEGG reaction R02467

Equation
Cysteamine + Oxygen <=> Hypotaurine

Compounds
* Oxygen (C00007, O2)
* Hypotaurine (C00519, C2H7NO2S)
* Cysteamine (C01678, C2H7NS)

Substrate-product pairs
* Hypotaurine / Cysteamine (RC00404)

Pathways
* Taurine and hypotaurine metabolism (map00430)
* Metabolic pathways (map01100)

Enzymes
* cysteamine dioxygenase (EC 1.13.11.19)

Orthologs
* cysteamine dioxygenase (ADO, K10712): human ADO

Cross-references
* RHEA: 14412
